MTOR Signaling (part 2 of 2)
Organism: Homo sapiens
SIGNOR pathway: SIGNOR-MSView

Causal relations, from stimulus to outcome:
1. PIK3R1 up-regulates the quantity of PIP3 (small molecule) (indirect).
  Evidence (PMID 21798082; Rattus norvegicus): Phosphorylated irs then acts as docking site to recruit and activate phosphatidylinositol-3-kinase (pi3k) which phosphorylates membrane phospholipids, generating phosphoinositide-3,4,5-triphosphate (pip3) from phosphoinositide-4,5-biphosphate. (pip2).
2. PIK3CA (Phosphatidylinositol 4,5-bisphosphate 3-kinase catalytic subunit alpha isoform) up-regulates the activity of AKT (protein family) (indirect).
  Evidence (PMID 19573809; Homo sapiens, breast cancer cell): However, here we show through phosphoprotein profiling and functional genomic studies that many PIK3CA mutant cancer cell lines and human breast tumors exhibit only minimal AKT activation and a diminished reliance on AKT for anchorage-independent growth
3. PIK3CA down-regulates the activity of IRS1 (indirect).
  Evidence (PMID 11160134; Homo sapiens): Ly294002 or wortmannin were used to determine whether pi 3-kinasedependent pathways mediate ser307 phosphorylation during insulin/igf-1 or TNF-alpha Stimulation. As expected, the pi-3 kinase inhibitors ly294002 or wortmannin inhibited activation of pkb/akt in insulin or igf-1 stimulated 3t3-l1 preadipocytes, but were without effect on erk1/2. these results suggest that elements of the pi 3-kinase cascade mediate insulin/igf-1stimulated phosphorylation of ser307
4. PIK3CA up-regulates the activity of AKT (protein family) by phosphorylation.
  Evidence (PMID 12167717; Homo sapiens): PKB induction requires phosphorylation of two critical residues, threonine 308 in the activation loop and serine 473 near the carboxyl terminus. Membrane localization of PKB was found to be a primary determinant of serine 473 phosphorylation. PI3K activity was equally important for promoting phosphorylation of serine 473,
5. PIK3CA up-regulates MTOR (indirect).
  Evidence (PMID 18721898; Homo sapiens): Phosphoinositide 3-kinase (pi3k)-dependent activation of the rheb-mtor pathway triggers the simultaneous local synthesis of tc10 and par3.
6. PIK3CA up-regulates the activity of PIK3R1 by phosphorylation at Ser608 (ENTEDQYsLVEDDED).
  Evidence (PMID 14729945; in vitro): We find that p110 alpha phosphorylates p85 alpha Ser608 in vivo with significant stoichiometry. However, p110 beta is far less efficient at phosphorylating p85 alpha Ser608, identifying a potential difference in the mechanisms by which these two isoforms are regulated. The p85 alpha Ser608 phosphorylation was increased by treatment with insulin, platelet-derived growth factor, and the phosphatase inhibitor okadaic acid. The functional effects of this phosphorylation are highlighted by mutation of Ser608, which results in reduced lipid kinase activity and reduced association of the p110 alpha catalytic subunit with p85 alpha.
7. PIK3CA up-regulates the quantity of PIP3 (small molecule) by chemical modification.
  Evidence (PMID 24647478; Homo sapiens; AKT is a serine-threonine protein kinase that plays important roles in cell growth, proliferation and apoptosis. It is activated after binding to phosphatidylinositol phosphates (PIPs) with phosphate s at positions 3, 4 and 3,4,5 on the inositol ring): Stimulation of tyrosine kinase receptors initiates a signaling cascade that activates pi3k. Activated pi3k uses pip2 to generate pip3, which recruit akt to the plasma membrane through its pleckstrin homology (ph) domain, permitting its activation by pdks.
  Evidence (PMID 24367090; Homo sapiens; AKT is a serine-threonine protein kinase that plays important roles in cell growth, proliferation and apoptosis. It is activated after binding to phosphatidylinositol phosphates (PIPs) with phosphate s at positions 3, 4 and 3,4,5 on the inositol ring): Insulin activation of phosphoinositide 3-kinase (pi3k) signaling regulates glucose homeostasis through the production of phosphatidylinositol 3,4,5-trisphosphate (pip3). The dual-specificity phosphatase and tensin homolog deleted on chromosome 10 (pten) blocks pi3k signaling by dephosphorylating pip3, and is inhibited through its interaction with phosphatidylinositol 3,4,5-trisphosphate-dependent rac exchanger 2
8. MTOR up-regulates the activity of RPS6KB1 by phosphorylation at Thr412 (NQVFLGFtYVAPSVL), Ser434 (SFEPKIRsPRRFIGS), Ser394 (TRQTPVDsPDDSTLS), Thr390 (DSKFTRQtPVDSPDD); acting in mTORC1.
  Evidence (PMID 23486913; Sus scrofa, parathyroid hormone secreting cell): Collectively, these results indicate that Arg, Leu, and Gln act coordinately to stimulate proliferation of pTr cells through activation of the MTOR-RPS6K-RPS6-EIF4EBP1 signal transduction pathway
  Evidence (PMID 17510057; Mus musculus, NIH-3T3 cell): mTORC1 catalyzes the phosphorylation of eIF4E binding protein-1 (4EBP1, also known as PHAS-I) and p70 S6 kinase 1 (S6K1)Phosphorylation of S6K1 at Thr-389
  Evidence (PMID 12782654; Mus musculus, MEF cell): S6K1 is a positive regulator of protein synthesis, and its activity is induced by mTOR-mediated phosphorylation.
  Evidence (PMID 10579915; Homo sapiens, HEK-293 cell): S6 kinases are under the control of the PI3K relative, mammalian Target Of Rapamycin (mTOR), which may serve an additional function as a checkpoint for amino acid availability.
  Evidence (PMID 11914378; Homo sapiens): Thr229 phosphorylation requires prior phosphorylation of the Ser/Thr-Pro sites in the autoinhibitory domain and Thr389 in the linker domain,[…] Moreover, in vitro mTOR directly phosphorylates Ser371, and this event modulates Thr389phosphorylation by mTOR, compatible with earlier in vivo findings.
  Evidence (PMID 10567431; in vitro): We report here that a mammalian recombinant p70alpha polypeptide, extracted in an inactive form from rapamycin-treated cells, can be directly phosphorylated by the mTOR kinase in vitro predominantly at the rapamycin-sensitive site Thr-412. mTOR-catalyzed p70alpha phosphorylation in vitro is accompanied by a substantial restoration in p70alpha kinase activity toward its physiologic substrate
9. MTOR down-regulates the activity of IRS1 by phosphorylation at Ser307 (TRRSRTEsITATSPA), Ser616 (DDGYMPMsPGVAPVP), Ser639 (YMPMSPKsVSAPQQI), Ser636 (SGDYMPMsPKSVSAP), Ser315 (ITATSPAsMVGGKPG), Ser312 (TESITATsPASMVGG).
  Evidence (PMID 11287630; Rattus norvegicus, fibroblast): Mtor induced the serine phosphorylation of irs-1 (ser-636/639), and such phosphorylation was inhibited by rapamycin. These results suggest that tnf impairs insulin signaling through irs-1 by activation of a pi 3-kinase/akt/mtor pathway, which is antagonized by pten
  Evidence (PMID 9335553; Homo sapiens, kidney): These results indicate that activation of protein kinase c stimulates a kinase which can phosphorylate insulin receptor substrate-1 at serine 612, resulting in an inhibition of insulin signaling in the cell these data suggest that: 1) activation of pkctheta contributes to ikk and jnk activation by ffas;2) ikk and jnk mediate pkctheta signals for irs-1 serine phosphorylation and degradation; ser-302 phosphorylation is dependent on pi 3-kinase/mtor, whereas ser-307 depends on c-jun nh2-terminal kinase to inhibit irs1 tyrosine phosphorylation. Ser-636 is located around the pi 3-kinase binding site and, therefore, thought to inhibit pi 3-kinase signaling.
10. MTOR up-regulates the activity of RPTOR by phosphorylation at Ser859 (DTSSLTQsAPASPTN), Ser863 (LTQSAPAsPTNKGVH), Ser855 (QRVLDTSsLTQSAPA); acting in mTORC1; target in mTORC1.
  Evidence (PMID 19346248; Homo sapiens, HEK-293 cell): The phosphorylation of raptor is stimulated by insulin and inhibited by rapamycin. Importantly, the site-directed mutation of raptor at one phosphorylation site, Ser(863), reduced mTORC1 activity both in vitro and in vivo.
  Evidence (PMID 19864431; Homo sapiens, HEK-293 cell): Our data that insulin-stimulated raptor ser863 phosphorylation requires kinase-active mtorc1 and displays rapamycin sensitivity in intact cells, together with the data of wang et al. (67) that mtor phosphorylates raptor ser863 in vitro, strongly suggest that mtor itself mediates raptor ser863 phosphorylation. / strikingly, raptor ser863 phosphorylation is absolutely required for raptor ser859 and ser855 phosphorylation. These data suggest that mtorc1 activation leads to raptor multisite phosphorylation and that raptor ser863 phosphorylation functions as a master biochemical switch that modulates hierarchical raptor phosphorylation
  Evidence (PMID 19864431; Homo sapiens, HEK-293 cell): Strikingly, raptor Ser(863) phosphorylation is absolutely required for raptor Ser(859) and Ser(855) phosphorylation. These data suggest that mTORC1 activation leads to raptor multisite phosphorylation and that raptor Ser(863) phosphorylation functions as a master biochemical switch that modulates hierarchical raptor phosphorylation (e.g. on Ser(859) and Ser(855))
11. MTOR up-regulates the activity of AKT (protein family) by phosphorylation at Ser473 (RPHFPQFsYSASGTA); acting in mTORC2.
  Evidence (PMID 21592956; Homo sapiens, blood platelet): Protein kinase B (PKB, Akt) is a Ser/Thr kinase involved in the regulation of cell survival, proliferation, and metabolism and is activated by dual phosphorylation on Thr(308) in the activation loop and Ser(473) in the hydrophobic motif. It plays a contributory role to platelet function, although little is known about its regulation. In this study, we investigated the role of the mammalian target of rapamycin complex (mTORC)-2 in Akt regulation using the recently identified small molecule ATP competitive mTOR inhibitors PP242 and Torin1.
  Evidence (PMID 15718470; Homo sapiens, HT-29 cell, A-549 cell): The rictor-mtor complex directly phosphorylated akt/pkb on ser473 in vitro and facilitated thr308 phosphorylation by pdk1
12. MTOR up-regulates the activity of INSR by phosphorylation.
  Evidence (PMID 26584640; Homo sapiens): Both recombinant mTOR and immunoprecipitated mTORC2 phosphorylate IGF-IR and InsR on Tyr1131/1136 and Tyr1146/1151, respectively. Here we show that mTOR possesses unexpected tyrosine kinase activity and activates IGF-IR and InsR.
13. MTOR down-regulates the activity of EIF4EBP1 by phosphorylation at Thr36 (LPPGDYStTPGGTLF), Ser65 (FLMECRNsPVTKTPP), Thr70 (RNSPVTKtPPRDLPT), Thr45 (PGGTLFStTPGGTRI), Ser83 (PTIPGVTsPSSDEPP), Thr37 (PPGDYSTtPGGTLFS), Thr46 (GGTLFSTtPGGTRII); acting in mTORC1; target in mTORC1.
  Evidence (PMID 9465032; Homo sapiens, HEK-293 cell): Mtorc1 promotes protein synthesis by phosphorylating the eukaryotic initiation factor 4e (eif4e)- binding protein 1 (4e-bp1) and the p70 ribosomal s6 kinase 1 (s6k1). Raft1 phosphorylation of 4e-bp1 on thr-36 and thr-45 blocks its association with the cap-binding protein, eif-4e,in vitro. in response to insulin and nutrients, mtorc1, consisting of mtor, raptor (regulatory-associated protein of mtor), and mlst8, is activated and phosphorylates eukaryotic initiation factor 4e-binding protein (4ebp) and p70 s6 kinase to promote protein synthesis and cell size.
  Evidence (PMID 12747827; Homo sapiens, HEK-293 cell): Here, we show that a functional TOS motif is required for 4E-BP1 to bind to raptor (a recently identified mTOR-interacting protein), for 4E-BP1 to be efficiently phosphorylated in vitro by themTOR/raptor complex, and for 4E-BP1 to be phosphorylated in vivo at all identified mTOR-regulated sites. mTOR/raptor regulated phosphorylation is necessary for 4E-BP's efficient release from the translational initiation factor eIF4E. We find that the TOS motif is absolutely required for efficient phosphorylation of 4E-BP1 at all the identified mTOR-regulated sites, namely, Thr37/46, Ser65, and Thr70 in vivo.
  Evidence (PMID 10942774; Homo sapiens): Mammalian target of rapamycin-dependent phosphorylation of phas-i in four (s/t)p sites detected by phospho-specific antibodies.
  Evidence (PMID 17510057; Homo sapiens, HEK-293 cell, adipocyte): In response to insulin and nutrients, mTORC1, consisting of mTOR, raptor (regulatory-associated protein of mTOR), and mLST8, is activated and phosphorylates eukaryotic initiation factor 4E-binding protein (4EBP) and p70 S6 kinase to promote protein synthesis and cell size.
  Evidence (PMID 20670887; Mus musculus, MEF cell): Specifically as part of mTORC1, mTOR directly phosphorylates the ribo- somal protein S6 kinases (S6K1 and S6K2) and the eukaryotic initiation factor 4E (eIF4E)-binding proteins (4E-BP1 and 4E-BP2), both of which control specific steps in the initiation of cap-dependent translation
  Evidence (PMID 9204908; Homo sapiens): MTOR phosphorylated PHAS-I on serine and threonine residues in vitro, and these modifications inhibited the binding of PHAS-I to eIF-4E.
  Evidence (PMID 10942774; Homo sapiens, HEK-293T cell): PHAS-I in adipocytes and HEK293 cells is phosphorylated in the following five sites, all of which conform to a (S/T)P motif (9, 10): Thr-36, Thr-45, Ser-64, Thr-69, and Ser-82. Thr-45 and Ser-64 flank the eIF4E-binding motif (7, 8), and phosphorylation of either site blocks eIF4E binding in vitro (10, 11). Insulin stimulates the phosphorylation of Thr-36, Thr-45, Ser-64, and Thr-69 in both fat cells and HEK293 cells, and incubating cells with rapamycin decreases the phosphorylation of these sites.Immunoprecipitated epitope-tagged mammalian target of rapamycin (mTOR) phosphorylated Thr-36/45. mTOR also phosphorylated Thr-69 and Ser-64 but only when purified immune complexes were incubated with the activating antibody, mTAb1.
  Evidence (PMID 23486913; Sus scrofa, trophectoderm): These results indicate that arg, leu, and gln act coordinately to stimulate proliferation of ptr cells through activation of the mtor-rps6k-rps6-eif4ebp1 signal transduction pathway. Specifically as part of mtorc1, mtor directly phosphorylates the ribosomal protein s6 kinases (s6k1 and s6k2) and the eukaryotic initiation factor 4e (eif4e)-binding proteins (4e-bp1 and 4e-bp2), both of which control specific steps in the initiation of cap-dependent translation
14. MTOR up-regulates the activity of MTOR by phosphorylation at Ser2481 (TVPESIHsFIGDGLV); acting in mTORC2; target in mTORC2.
  Evidence (PMID 10702316; Homo sapiens, T-lymphocyte): We report here the identification of a FRAP autophosphorylation site. This site, Ser-2481, is located in a hydrophobic region near the conserved carboxyl-terminal FRAP tail. We demonstrate that the COOH-terminal tail is required for FRAP kinase activity and for signaling to the translational regulator p70(s6k) (ribosomal subunit S6 kinase).
  Evidence (PMID 20022946; Mus musculus, NIH-3T3 cell): We have found that in HEK293 cells and 3T3-L1 adipocytes, insulin promotes both raptor- and rictor-associated mTOR Ser(P)-2481 in a wortmannin-sensitive manner. Thus, insulin signals via PI3K to promote both mTORC1- and mTORC2-associated mTOR Ser-2481 autophosphorylation.
15. MTOR down-regulates the activity of AKT1S1 by phosphorylation at Ser183 (PTQQYAKsLPVSVPV), Ser221 (DLDRIAAsMRALVLR), Ser212 (EENGPPSsPDLDRIA); acting in mTORC1; target in mTORC1.
  Evidence (PMID 17517883; Homo sapiens, HEK-293 cell): The proline-rich Akt substrate of 40 kilodaltons (PRAS40) was identified as a raptor-binding protein that is phosphorylated directly by mammalian target of rapamycin (mTOR) complex 1 (mTORC1) but not mTORC2 in vitro, predominantly at PRAS40 (Ser(183)).PRAS40 binding to raptor was also abolished by mutation of the major mTORC1 phosphorylation site, Ser(183), to Asp.
  Evidence (PMID 18372248; in vitro): We propose that after mtorc1 kinase activation by upstream regulators, pras40 is phosphorylated directly by mtor, thus contributing to the relief of pras40-mediated substrate competitionwe also find that mutation of ser-221 to ala increases the inhibitory activity of pras40 toward mtorc1.
  Evidence (PMID 18372248; in vitro): In this study, we used two-dimensional phosphopeptide mapping in conjunction with mutational analysis to show that in addition to ser-183, mtorc1 also phosphorylates ser-212 and ser-221 in pras40 when assayed in vitro.
  Evidence (PMID 18372248; in vitro): Pras40 functions as a negative regulator when bound to mtorc1, and it dissociates from mtorc1 in response to insulin. Pras40 has been demonstrated to be a substrate of mtorc1, and one phosphorylation site, ser-183, has been identified.
16. MTOR down-regulates the activity of ULK1 by phosphorylation at Ser758 (PVVFTVGsPPSGSTP); acting in mTORC1.
  Evidence (PMID 21383122; Homo sapiens, U2-OS cell): When cells are replenished with rich medium, mtor is activated;it phosphorylates serine 638 and serine 758. The phosphorylation of ulk1 at serine 758 then leads to reassociation between ulk1 and ampk.
  Evidence (PMID 21460634; Homo sapiens, HEK-293 cell): mTORC1, which is often referred to as the gatekeeper to autophagy, is a key regulator of the Ulk1-Atg13-FIP200 kinase complex.11,14,25 Under nutrient-rich conditions, active mTORC1 associates with and inactivates the Ulk1-Atg13-FIP200 complex by phosphorylating Ulk1 and Atg13.
  Evidence (PMID 19690328; Homo sapiens): The complementary inhibitory mechanism in which mtorc1 phosphorylates the autophagy regulatory complex containing unc-51-like kinase 1 (ulk1), the mammalian atg13 protein, and focal adhesion kinase interacting protein of 200 kd (fip200) has also been elucidated.
17. MTOR down-regulates the activity of TFEB by phosphorylation at Ser142 (AGNSAPNsPMAMLHI), Ser211 (LVGVTSSsCPADLTQ); acting in mTORC1.
  Evidence (PMID 22343943; Homo sapiens, HEK-293 cell): Here, we have used an mTORC1 in-vitro kinase assay and a phosphoantibody to demonstrate that serine S142, which we previously found to be phosphorylated by ERK2, is also phosphorylated by mTOR and that this phosphorylation has a crucial role in controlling TFEB subcellular localization and activity.
  Evidence (PMID 22692423; Homo sapiens, HeLa cell): Our data points to the lysosome as the site where mTORC1-dependent phosphorylation of TFEB occurs. [...]Our study has revealed a specific role for phosphorylation of TFEB S211 in the negative regulation of the nuclear abundance of TFEB. This occurs through the promotion of 14-3-3 binding and the masking of the nearby NLS on TFEB.
18. MTOR down-regulates the activity of EIF4E by phosphorylation.
  Evidence (PMID 35697076; Homo sapiens): Mechanistic target of rapamycin complex 1 (mTORC1) phosphorylates and inhibits eukaryotic translation initiation factor 4E (eIF4E)-binding protein 1 (4E-BP1).
19. PTEN (Phosphatidylinositol 3,4,5-trisphosphate 3-phosphatase and dual-specificity protein phosphatase PTEN) down-regulates the activity of RPS6KB1 by dephosphorylation (indirect).
  Evidence (PMID 19436944; Homo sapiens): Expression of WT-PTEN also caused decreased activation of Akt, p70 S6K, and Erk signaling pathways. This may potentially be a result of PTEN inhibition of p70 S6K phosphorylation and may explain the mechanism by which PTEN inhibits proliferation of HSCs.
20. PTEN down-regulates the activity of AKT (protein family) (indirect).
  Evidence (PMID 19903340; Homo sapiens, DU-145 cell): PTEN-mediated suppression of the PI3K/AKT pathway is well established, accumulating evidence suggests that nuclear PTEN also plays a critical role in tumor suppression
  Evidence (PMID 20596030; Homo sapiens, leukemia cell): Exposure of eol-1r cells to imatinib failed to dephosphorylate akt, erk and stat5, although pdgfralpha was effectively inactivated. The forced expression of pten negatively regulated these signal pathways and sensitized eol-1r cells to imatinib.
21. PTEN down-regulates the activity of IRS1 by dephosphorylation at Ser307 (TRRSRTEsITATSPA).
  Evidence (PMID 25645159; Mus musculus): In contrast, IRS-1 level were significantly decreased and phosphorylation of IRS-1 at Ser 307 was strongly enhanced by PTEN knockdown, suggesting that both reduction in IRS-1 level and increase in IRS-1 phosphorylation at Ser307 upon HCV infection occurred in a PTEN dependent manner. In contrast, IRS-1 level were significantly decreased and phosphorylation of IRS-1 at Ser-307 was strongly enhanced by PTEN knockdown, suggesting that both reduction in IRS-1 level and increase in IRS-1 phosphorylation at Ser307 upon Hepatitis C virus infection occurred in a PTEN-dependent manner.
22. PTEN down-regulates the activity of PIK3CA (indirect).
  Evidence (PMID 18794881; Homo sapiens): The pten tumour suppressor is a lipid and protein phosphatase that inhibits phosphoinositide 3-kinase (pi3k)-dependent by dephosphorylating phosphatidylinositol 3,4,5-trisphosphate (ptdinsp(3)).
23. PTEN up-regulates the activity of PTEN by dephosphorylation at Thr382 (DHYRYSDtTDSDPEN), Ser380 (EPDHYRYsDTTDSDP), Thr383 (HYRYSDTtDSDPENE).
  Evidence (PMID 22413754; Homo sapiens): Overall, our results suggest that PTEN autodephosphorylation may be a critical event in this process; thus a major protein substrate for PTEN may be PTEN itself. Various studies have demonstrated that PTEN is itself a phosphoprotein, and that the major sites of phosphorylation are found in an acidic stretch (DHYRYSDTTDSDPENE) near the C-terminus [1]. This prompted us to consider whether PTEN may autodephosphorylate these sites
24. PTEN down-regulates the quantity of PIP3 (small molecule) by chemical modification.
  Evidence (PMID 11875759; Homo sapiens): PTEN dephosphorylates PI3P, lowering its cellular levels and resulting in the down-regulation of AKT.
25. EIF4EBP1 (Eukaryotic translation initiation factor 4E-binding protein 1) down-regulates the activity of EIF4E by binding.
  Evidence (PMID 23584478; Homo sapiens): The rate-limiting factor for translation is eukaryotic translation initiation factor 4E (eIF4E), which is negatively regulated by eIF4E-binding protein 1 (4E-BP1).
26. PPARGC1A (Peroxisome proliferator-activated receptor gamma coactivator 1-alpha) increases the expression of PPARGC1A by transcriptional regulation (indirect).
  Evidence (PMID 17609368; Homo sapiens, muscle, skeletal muscle): Furthermore, ampk directly phosphorylates pgc-1?, And this phosphorylation mediates an increase in pgc-1? Protein action on the pgc-1? Promoter.
27. PPARGC1A up-regulates Mitochondrial_biogenesis (phenotype) (indirect).
  Evidence (PMID 23277535; Homo sapiens): PGC1a is a positive regulator of mitochondrial biogenesis and respiration, adaptive thermogenesis, gluconeogenesis as well as many other metabolic proc
28. TSC (complex: TSC2, TSC1) down-regulates the activity of MTOR (indirect).
  Evidence (PMID 12271141; Homo sapiens, HEK-293 cell, U2-OS cell): These findings strongly implicate the tuberin-hamartin tumor suppressor complex as an inhibitor of mtor
29. TSC (complex) down-regulates the activity of RHEB as a GTPase-activating protein.
  Evidence (PMID 15340059; Homo sapiens): Tsc2 functions as a gap to inhibit rheb activity. Tsc2 displays gap (gtpase-activating protein) activity specifically towards the small g protein rheb and inhibits its ability to stimulate the mtor signaling pathway. It has recently been shown that tsc2 has gtpase-activating protein (gap) activity towards the ras family small gtpase rheb (ras homolog enriched in brain), and tsc1/2 antagonizes the mtor signaling pathway via stimulation of gtp hydrolysis of rheb.
30. RAGAC (complex: RRAGA, RRAGC) up-regulates the activity of MTOR by relocalization; target in mTORC1.
  Evidence (PMID 20381137; Homo sapiens, HEK-293 cell): The Rag GTPases interact with mTORC1 and are proposed to activate it in response to amino acids by promoting mTORC1 translocation to a membrane-bound compartment that contains the mTORC1 activator, Rheb
31. PIP3 (small molecule) up-regulates the activity of AKT (protein family) by relocalization.
  Evidence (PMID 23633519; Homo sapiens, prostate gland cancer cell): Akt is a serine-threonine protein kinase that plays important roles in cell growth, proliferation and apoptosis. It is activated after binding to phosphatidylinositol phosphates pips) with phosphate groups at positions 3,4 and 3,4,5 on the inositol ring.
  Evidence (PMID 23119004; Homo sapiens): Binding of IGF to IGF-1R activates PI3K to generate PIP3 which in turn recruits and activates proteins that contain a pleckstrin homology ph) domain, including AKT and PDK1.
32. PIP3 (small molecule) up-regulates AKT (protein family) by relocalization.
  Evidence (PMID 8645147; Rattus norvegicus): Activated hyperphosphorylated Akt-1 bound to Ptd Ins(3,4,5)P3 -containing vesicles in a similar manner to the inactive dephosphorylated enzyme
33. PIP3 (small molecule) up-regulates the activity of PDPK1 by chemical activation.
  Evidence (PMID 9094314; in vitro): We tested the kinase in the presence of several inositol phospholipids and found that only low micromolar concentrations of the D enantiomers of either phosphatidylinositol 3,4,5-triphosphate (PtdIns(3,4,5)P3) or PtdIns(3,4)P2 were effective in potently activating the kinase, which has been named PtdIns(3,4,5)P3-dependent protein kinase-1 (PDK1)
  Evidence (PMID 19951971; Homo sapiens): PIP3 recruits PDK1 and AKT to the plasma membrane, where PDK1 phosphorylates AKT on Thr308 in the activation loop of the kinase domain.
34. PIP3 (small molecule) up-regulates the activity of PDPK1 by relocalization.
  Evidence (PMID 21798082; Homo sapiens): Pip3 acts in turn as a docking site for two kinases, phosphoinositide-dependent kinase 1 (PDK1) and AKT, and the subsequent phosphorylation of AKT at serine 308 by PDK1, leading to AKT activation.
  Evidence (PMID 9637919; Chlorocebus aethiops): In response to PDGF, binding of ptdlns (3,4,5)p3 and/or ptdlns(3,4)p2 to the PH domain of PDK-1 causes its translocation to the plasma membrane where it co-localises with PKB, significantly contributing to the scale of PKB activation.
35. PIP3 (small molecule) up-regulates the activity of mTORC2 (complex) by chemical activation.
  Evidence (PMID 26293922; Homo sapiens): PtdIns(3,4,5)P3, but not other PtdInsPn species, interacts with SIN1-PH to release its inhibition on the mTOR kinase domain, thereby triggering mTORC2 activation
36. ULK1 (Serine/threonine-protein kinase ULK1) down-regulates the activity of RPTOR by phosphorylation at Ser792 (DKMRRASsYSSLNSL).
  Evidence (PMID 25761126; Homo sapiens): ULK1 phosphorylates RPTOR at S792, S855, and S859. When active, ULK1 inhibits MTOR complex 1 through phosphorylation of RPTOR, which has the effect of limiting RPTOR-mediated recruitment of MTOR substrates to MTOR complex 1 [ ].
37. ULK1 down-regulates AMPK (complex) by phosphorylation.
  Evidence (PMID 21460634; Homo sapiens): Ulk1/2 in turn phosphorylates all three subunits of ampk and thereby negatively regulates its activity.
38. EIF4E (Eukaryotic translation initiation factor 4E) up-regulates Protein_synthesis (phenotype) (indirect).
  Evidence (PMID 15094766; Homo sapiens): A key player in the regulation of translation is the mRNA 5' cap-binding protein eIF4E, which is the rate-limiting member of the eIF4F complex
39. TFEB (Transcription factor EB) increases the expression of PPARG by transcriptional regulation (indirect).
  Evidence (PMID 33176151): Notably, TFEB regulates genes involved in several steps of lipid catabolism, which occur in different cellular compartments, such as the transport of fatty acid chains across the plasma membrane (for example, Cd36 and Fabps), and the β-oxidation of FFA in mitochondria (for example, Cpt1, Crat, Acadl, Acads and Hdad) and in peroxisomes (Cyp4a genes).
40. TFEB increases the expression of PPARGC1A by transcriptional regulation (indirect).
  Evidence (PMID 33176151): Here we show that the transcription factor EB (TFEB), a master regulator of lysosomal biogenesis and autophagy, is induced by starvation through an autoregulatory feedback loop and exerts a global transcriptional control on lipid catabolism via Ppargc1α and Ppar1α.
41. RHEB (GTP-binding protein Rheb) up-regulates the activity of MTOR by binding.
  Evidence (PMID 20006481; Homo sapiens, HEK-293 cell): Rheb stimulates the phosphorylation of mtor and plays an essential role in regulation of s6k and 4ebp1 in response to nutrients and cellular energy status.
  Evidence (PMID 15854902; Homo sapiens, HEK-293 cell): Rheb binds and regulates the mTOR kinase.
42. mTORC2 (complex: MTOR, EEF1A1, PRR5, RICTOR, DEPTOR, MLST8) up-regulates the activity of AKT (protein family) by phosphorylation at Thr479 (FSYSASGtA), Ser477 (PQFSYSAsGTA), Ser473 (RPHFPQFsYSASGTA), Thr450 (TAQMITItPPDQDDS).
  Evidence (PMID 24670654; Homo sapiens, MCF-7 cell): Phosphorylation of S477 and T479 at the Akt extreme carboxy terminus by cyclin-dependent kinase 2 (Cdk2)/cyclin A or mTORC2, under distinct physiological conditions, promotes Akt activation through facilitating, or functionally compensating for, S473 phosphorylation
  Evidence (PMID 15718470; Homo sapiens, HT-29 cell, A-549 cell): The rictor-mtor complex directly phosphorylated akt/pkb on ser473 in vitro and facilitated thr308 phosphorylation by pdk1
  Evidence (PMID 18566586; Mus musculus, MEF cell): MTORC2 phosphorylates newly synthesized Akt at the TM (Thr450) site to facilitate carboxyl-terminal folding and to stabilize Akt
  Evidence (PMID 21157483; Homo sapiens): Mammalian TOR complex 1 (mTORC1) and mTORC2 exert their actions by regulating other important kinases, such as S6 kinase (S6K) and Akt.Recent findings have revealed novel important roles for mTORC2 in the phosphorylation of AGC kinase family members. mTORC2 phosphorylates and activates Akt, SGK, and PKC, which regulate cell survival, cell cycle progression and anabolism
  Evidence (PMID 21592956; Homo sapiens, blood platelet): Protein kinase B (PKB, Akt) is a Ser/Thr kinase involved in the regulation of cell survival, proliferation, and metabolism and is activated by dual phosphorylation on Thr(308) in the activation loop and Ser(473) in the hydrophobic motif. It plays a contributory role to platelet function, although little is known about its regulation. In this study, we investigated the role of the mammalian target of rapamycin complex (mTORC)-2 in Akt regulation using the recently identified small molecule ATP competitive mTOR inhibitors PP242 and Torin1.
43. mTORC2 (complex) up-regulates the activity of mTORC2 (complex) by phosphorylation.
  Evidence (PMID 20022946; Mus musculus, NIH-3T3 cell): These data suggest that mTORC1- and likely mTORC2-associated mTOR Ser-2481 autophosphorylation directly monitors intrinsic mTORC-specific catalytic activity
  Evidence (PMID 10702316; Homo sapiens, T-lymphocyte): We report here the identification of a FRAP autophosphorylation site. This site, Ser-2481, is located in a hydrophobic region near the conserved carboxyl-terminal FRAP tail. We demonstrate that the COOH-terminal tail is required for FRAP kinase activity and for signaling to the translational regulator p70(s6k) (ribosomal subunit S6 kinase).
44. AMPK (complex: PRKAB2, PRKAG1, PRKAA2, PRKAA1, PRKAG3, PRKAG2, PRKAB1) down-regulates RPTOR by phosphorylation at Ser792 (LTQSAPAsPTNKGVH), Ser722 (PRLRSVSsYGNIRAV); acting in AMPK; target in mTORC1.
  Evidence (PMID 18439900; Mus musculus): These results suggest that AMPK activation can induce phosphorylation of both serine 722 and serine 792. Raptor phosphorylation is required for inhibition of mTORC1 by AMPK
45. AMPK (complex) down-regulates SREBF1 by phosphorylation at Ser396 (TAVHKSKsLKDLVSA).
  Evidence (PMID 21459323; Homo sapiens): Here we demonstrate that ampk interacts with and directly phosphorylates sterol regulatory element binding proteins (srebp-1c and -2). Ser372
  Evidence (PMID 21892142; Homo sapiens): Ampk was recently found to phosphorylate a conserved serine near the cleavage site within srebp1, suppressing its activation
46. AMPK (complex) up-regulates INSR by phosphorylation.
  Evidence (PMID 22207502; Homo sapiens, muscle): Ampk phosphorylates and activates theinsulinreceptor, providing a direct link between ampk and theinsulin pathway.
47. AMPK (complex) up-regulates the activity of MTOR by phosphorylation at Ser1261 (PMKKLHVsTINLQKA).
  Evidence (PMID 31186373; Mus musculus, MEF cell): AMPK directly activates mTORC2 to promote cell survival during acute energetic stress. AMPK associates with and phosphorylates mTOR within mTORC2., these data indicate that AMPK phosphorylates mTOR on Ser1261 within mTORC2, an event that correlates with increased mTORC2 autophosphorylation and downstream signaling.
48. AMPK (complex) up-regulates the activity of PPARGC1A by phosphorylation at Thr178 (NHNHRIRtNPAIVKT), Ser539 (SLFNVSPsCSSFNSP).
  Evidence (PMID 17609368; Mus musculus, skeletal muscle): AMPK phosphorylates PGC-1alpha directly both in vitro and in cells. These direct phosphorylations of the PGC-1alpha protein at threonine-177 and serine-538 are required for the PGC-1alpha-dependent induction of the PGC-1alpha promoter
  Evidence (PMID 20640476; Homo sapiens): AMPK can directly phosphorylate PGC-1a at Thr177 and Ser538 in in vitro assays PGC-1a phosphorylation might not directly affect its intrinsic coactivation activity, but, rather, release it from its repressor protein p160myb [79] and/or allow deacetylation and subsequent activation by SIRT1
49. AMPK (complex) down-regulates the activity of MTOR (indirect).
  Evidence (PMID 30274374; Homo sapiens): AMPK inhibits the mTOR pathway through phosphorylation and activation of tuberous sclerosis protein 2 (TSC2) and causes direct activation of unc-51-like autophagy activating kinase 1 (ULK1) via phosphorylation of Ser555, thus promoting initiation of autophagy.
50. AMPK (complex) up-regulates PPARGC1A by phosphorylation at Thr178 (NHNHRIRtNPAIVKT), Ser539 (SLFNVSPsCSSFNSP).
  Evidence (PMID 17609368; Homo sapiens, muscle, skeletal muscle): Ampk phosphorylates pgc-1alpha directly both in vitro and in cells. These direct phosphorylations of the pgc-1alpha protein at threonine-177 and serine-538.
51. AMPK (complex) up-regulates the activity of TSC (complex) by phosphorylation; acting in AMPK.
  Evidence (PMID 16959574; Mus musculus, MEF cell): GSK3 inhibits the mTOR pathway by phosphorylating TSC2 in a manner dependent on AMPK-priming phosphorylation
52. AMPK (complex) up-regulates ULK1 by phosphorylation at Ser638 (FDFPKTPsSQNLLAL), Ser317 (SHLASPPsLGEMQQL), Ser556 (GLGCRLHsAPNLSDL).
  Evidence (PMID 19584320; Homo sapiens): In a screen for conserved substrates of ampk, we identified ulk1 and ulk2, mammalian orthologs of the yeast protein kinase atg1, which is required for autophagy.
  Evidence (PMID 21205641; Homo sapiens): In a screen for conserved substrates of ampk, we identified ulk1 and ulk2, mammalian orthologs of the yeast protein kinase atg1, which is required for autophagy.
  Evidence (PMID 21460634; Homo sapiens): Ampk and ulk1 interact and that the latter is phosphorylated by ampk. This phosphorylation leads to the direct activation of ulk1 by ampk bypassing mtor-inhibition.
53. AMPK (complex) up-regulates the activity of AMPK (complex) by phosphorylation.
  Evidence (PMID 17728241; Homo sapiens, HEK-293 cell): Mutation of serine 108 to alanine, an autophosphorylation site within the glycogen binding domain of the beta1 subunit, almost completely abolishes activation of ampk by a-769662 in cells and in vitro, while only partially reducing activation by ampk
54. AMPK (complex) acts, with unknown effect, on AMPK (complex) by phosphorylation.
  Evidence (PMID 11171104; Homo sapiens, HEK-293 cell): In contrast, the phosphorylation site mutations, ss24, 25aa and s182a, while having no effects on enzyme activity, are associated with nuclear redistribution of the subunit.

Genes: AKT1, AKT1S1, AKT2, AKT3, DEPTOR, EEF1A1, EIF4E, EIF4EBP1, GSK3B, INS, INSR, IRS1, LAMTOR1, LAMTOR2, LAMTOR3, LAMTOR4, LAMTOR5, MAPK1, MAPK3, MLST8, MTOR, PDPK1, PIK3CA, PIK3R1, PPARG, PPARGC1A, PRKAA1, PRKAA2, PRKAB1, PRKAB2, PRKAG1, PRKAG2, PRKAG3, PRR5, PTEN, RHEB, RICTOR, RPS6, RPS6KA1, RPS6KB1, RPTOR, RRAGA, RRAGC, SREBF1, TFEB, TSC1, TSC2, ULK1